Enzyme: L-aspartate oxidase
EC 1.4.3.16
Class: Oxidoreductases > Acting on the CH-NH2 group of donors > With oxygen as acceptor
Systematic name: L-aspartate:oxygen oxidoreductase
Also called: NadB; Laspo; AO

[Reaction]
- L-aspartate + O2 = iminosuccinate + H2O2

[Reactions in KEGG]
- L-Aspartate + H2O + Oxygen <=> Oxaloacetate + Ammonia + Hydrogen peroxide (R00357)
- L-Aspartate + Oxygen <=> Iminoaspartate + Hydrogen peroxide (R00481)

[Substrates]
- L-aspartate; O2

[Products]
- iminosuccinate; H2O2

[Pathways]
- Alanine, aspartate and glutamate metabolism (map00250)
- Nicotinate and nicotinamide metabolism (map00760)
- Metabolic pathways (map01100)

[Comment]
- A flavoprotein (FAD). L-Aspartate oxidase catalyses the first step in the de novo biosynthesis of NAD+ in some bacteria. O2 can be replaced by fumarate as electron acceptor, yielding succinate [5]. The ability of the enzyme to use both O2 and fumarate in cofactor reoxidation enables it to function under both aerobic and anaerobic conditions [5]. Iminosuccinate can either be hydrolysed to form oxaloacetate and NH3 or can be used by EC 2.5.1.72, quinolinate synthase, in the production of quinolinate. The enzyme is a member of the succinate dehydrogenase/fumarate-reductase family of enzymes [5].

[Orthologs]
- L-aspartate oxidase (nadB, K00278): Arabidopsis AO; E. coli nadB

[History]
- EC 1.4.3.16 created 1984, modified 2008

[References]
- Nasu S et al. L-Aspartate oxidase, a newly discovered enzyme of Escherichia coli, is the B protein of quinolinate synthetase. J Biol Chem 257:626-32 (1982) PMID:7033218
- Mortarino M et al. L-aspartate oxidase from Escherichia coli. I. Characterization of coenzyme binding and product inhibition. Eur J Biochem 239:418-26 (1996) PMID:8706749
- Tedeschi G et al. L-aspartate oxidase from Escherichia coli. II. Interaction with C4 dicarboxylic acids and identification of a novel L-aspartate: fumarate oxidoreductase activity. Eur J Biochem 239:427-33 (1996) PMID:8706750
- Mattevi A et al. Structure of L-aspartate oxidase: implications for the succinate dehydrogenase/fumarate reductase oxidoreductase family. Structure 7:745-56 (1999) PMID:10425677
- Bossi RT et al. Structure of FAD-bound L-aspartate oxidase: insight into substrate specificity and catalysis. Biochemistry 41:3018-24 (2002) PMID:11863440
- Katoh A et al. Early steps in the biosynthesis of NAD in Arabidopsis start with aspartate and occur in the plastid. Plant Physiol 141:851-7 (2006) PMID:16698895
